Decrease, Circulating crustacean cardioactive peptide leads to Decrease, Ecdysis motor program activity
Key event relationship 1347, AOP-Wiki
Upstream event: Decrease, Circulating crustacean cardioactive peptide
Downstream event: Decrease, Ecdysis motor program activity

Part of:
- Ecdysone receptor agonism leading to mortality via suppression of Ftz-f1 (AOP 4)
- Ecdysone receptor hyperactivation leading to mortality via mis-timed activation of nuclear receptor cascade (AOP 342)
- Ecdysone receptor antagonism leading to mortality via mis-timed ecdysone receptor-responsive nuclear receptor cascade (AOP 343)